Reaction: (1->2)-beta-D-mannan:phosphate beta-D-mannosyltransferase (conformation-inverting)
KEGG reaction R11397

Equation
1,2-beta-Oligomannan(n) + Orthophosphate <=> 1,2-beta-Oligomannan(n-1) + D-Mannose 1-phosphate

Compounds
* Orthophosphate (C00009, H3PO4)
* D-Mannose 1-phosphate (C00636, C6H13O9P)
* 1,2-beta-Oligomannan (C21335, H2O(C6H10O5)n)

Substrate-product pairs
* D-Mannose 1-phosphate / 1,2-beta-Oligomannan (RC02748)

Enzymes
* 1,2-beta-oligomannan phosphorylase (EC 2.4.1.340)

Orthologs
* beta-1,2-mannobiose phosphorylase / 1,2-beta-oligomannan phosphorylase (K20885)

Cross-references
* RHEA: 49411
